Nucleotide-binding oligomerization domain-containing protein 2 (gene NOD2, UniProt Q9HC29, HMDBP13949); also called Caspase recruitment domain-containing protein 15, Inflammatory bowel disease protein 1

Organism: Homo sapiens
Specific function: Involved in gastrointestinal immunity. Upon stimulation by muramyl dipeptide (MDP), a fragment of bacterial peptidoglycan, binds the proximal adapter receptor-interacting RIPK2, which recruits ubiquitin ligases as XIAP, BIRC2, BIRC3, INAVA and the LUBAC complex, triggering activation of MAP kinases and activation of NF-kappa-B signaling. This in turn leads to the transcriptional activation of hundreds of genes involved in immune response. Required for MDP-induced NLRP1-dependent CASP1 activation and IL1B release in macrophages (PubMed:18511561). Component of an autophagy-mediated antibacterial pathway together with ATG16L1 (PubMed:20637199). Plays also a role in sensing single-stranded RNA (ssRNA) from viruses. Interacts with mitochondrial antiviral signaling/MAVS, leading to activation of interferon regulatory factor-3/IRF3 and expression of type I interferon (PubMed:19701189).
Domains: CARD (PF00619), NACHT (PF05729), LRR_6 (PF13516), NLRC4_HD2 (PF17776), NOD2_WH (PF17779)

Pathways
Inflammatory bowel disease (map05321); NOD-like receptor signaling pathway (map04621); TNF signaling pathway (map04668); Tuberculosis (map05152)

Gene Ontology
Biological process: response to nutrient; innate immune response; regulation of inflammatory response; intracellular signal transduction; cellular response to lipopolysaccharide; negative regulation of NF-kappaB transcription factor activity; positive regulation of I-kappaB kinase/NF-kappaB cascade; positive regulation of oxidoreductase activity; positive regulation of NF-kappaB transcription factor activity; positive regulation of ERK1 and ERK2 cascade; positive regulation of transcription from RNA polymerase II promoter; activation of MAPK activity; positive regulation of epithelial cell proliferation; response to exogenous dsRNA; JNK cascade; positive regulation of JNK cascade; positive regulation of Notch signaling pathway; negative regulation of inflammatory response to antigenic stimulus; negative regulation of tumor necrosis factor production; positive regulation of interleukin-12 production; positive regulation of type 2 immune response; negative regulation of interleukin-2 production; defense response to bacterium; positive regulation of peptidyl-tyrosine phosphorylation; positive regulation of nitric-oxide synthase biosynthetic process; innate immune response in mucosa; cellular response to organic cyclic compound; defense response to Gram-positive bacterium; positive regulation of MAP kinase activity; defense response; detection of bacterium; negative regulation of interferon-gamma production; interleukin-1-mediated signaling pathway; negative regulation of interleukin-12 production; positive regulation of humoral immune response mediated by circulating immunoglobulin; positive regulation of innate immune response; nucleotide-binding oligomerization domain containing signaling pathway; positive regulation of phosphatidylinositol 3-kinase activity; positive regulation of tumor necrosis factor production; positive regulation of phagocytosis; negative regulation of toll-like receptor 2 signaling pathway; positive regulation of cytokine production involved in inflammatory response; positive regulation of interleukin-1 beta production; positive regulation of interleukin-6 production; positive regulation of NIK/NF-kappaB signaling; positive regulation of interleukin-10 production; positive regulation of interleukin-8 production; positive regulation of B cell activation; positive regulation of dendritic cell cytokine production; positive regulation of monocyte chemotactic protein-1 production; positive regulation of stress-activated MAPK cascade; activation of immune response; nucleotide-binding oligomerization domain containing 2 signaling pathway; pattern recognition receptor signaling pathway; positive regulation of cytokine production involved in immune response; positive regulation of interleukin-17 production; negative regulation of macrophage apoptotic process; cellular response to peptidoglycan; cellular response to muramyl dipeptide; detection of biotic stimulus; detection of muramyl dipeptide; maintenance of gastrointestinal epithelium; negative regulation of interleukin-18 production; negative regulation of T cell mediated immunity; positive regulation of biosynthetic process of antibacterial peptides active against Gram-positive bacteria; positive regulation of dendritic cell antigen processing and presentation; positive regulation of gamma-delta T cell activation; positive regulation of prostaglandin-E synthase activity; positive regulation of prostaglandin-endoperoxide synthase activity; positive regulation of protein K63-linked ubiquitination; positive regulation of xenophagy; regulation of neutrophil chemotaxis; response to muramyl dipeptide
Cellular component: cytosol; cytoplasm; mitochondrion; plasma membrane; cell surface; Golgi apparatus; cytoskeleton; basolateral plasma membrane; vesicle; anchored to plasma membrane; protein-containing complex; phagocytic vesicle
Molecular function: ATP binding; protein kinase binding; actin binding; enzyme binding; peptidoglycan binding; Hsp70 protein binding; Hsp90 protein binding; protein-containing complex binding; pattern recognition receptor activity; CARD domain binding; muramyl dipeptide binding

References
PMID 19592251, PMID 23376921, PMID 11087742, PMID 11385576, PMID 20698950, PMID 16203728, PMID 18511561, PMID 19701189, PMID 20637199, PMID 21887730, PMID 22700971, PMID 23019338, PMID 23711367, PMID 23806334, PMID 24960071, PMID 25093298, PMID 27812135, PMID 28436939, PMID 30559449, PMID 15024686, PMID 15459013, PMID 15812565, PMID 16485124, PMID 19116920, PMID 19359344, PMID 19169908, PMID 20199415, PMID 21914217, PMID 25692065, PMID 25724124, PMID 26070941